Pathway figure: De Novo Transcriptome Sequencing of the Octopus vulgaris Hemocytes Using Illumina RNA-Seq Technology: Response to the Infection by the Gastrointestinal Parasite Aggregata octopiana
Paper: De Novo Transcriptome Sequencing of the Octopus vulgaris Hemocytes Using Illumina RNA-Seq Technology: Response to the Infection by the Gastrointestinal Parasite Aggregata octopiana . Sheila Castellanos-Martínez, et al. PLoS One. 2014;9(10):e107873. PMC4199593, Figure 5
Automatic matches of the figure's words to Homo sapiens gene names (unchecked): C1S, C2, C3, F12, PROC, PROS1, F11, F9, VWF, THBD, F8, F5, F7, F2, F10, F3

Caption: Brown figures indicate proteins identified in the O. vulgaris library; and blue figures indicate the absent ones. C1q: Complement C1q binding protein; C1R: C1r subcomponent; C1S: Complement C1 subcomponent; C2: Complement component 2; C4: Complement component 4; C3: Complement component 3; C3a: anaphylatoxin subcomponent 3a; C3b: Opsonin subcomponent 3b; C5: Complement component; C3R: C3 receptor; C5R: C5 receptor; MBL: Manose-binding lectin; MASP1/2: Mannan-binding lectin serine protease 1/2; F12: factor 12; F11: Factor 11; α2M: Alpha-macroglobulin; F2,3,5,7,8,9,10: Coagulation factors 2,3,5,7,8,9,10; MPC: CD46, membrane cofactor protein; VWF: Von Willebrand factor; KLKB1: kallikrein B1; PROC: protein C; PROS1: protein S (alpha); THBD: trombomodulin.
